Tmem210: innate immunity interactions
Curated in InnateDB. Organism: Mus musculus.

- Complex of 291 interactors (physical association; G3bp1 rna, Mug1 rna, Sepsecs rna, Kif24 rna, Rtn3 rna, Tmem210 rna, Bpifb5 rna, Bcas1 rna, Mamld1 rna, 4933411K16Rik rna, Mfge8 rna, Tead3 rna, Cope rna, P4htm rna, Dnttip1 rna, Rab11fip2 rna, Dnajc10 rna, Src rna, Fbxo28 rna, Fstl4 rna, Mrpl15 rna, Zc3h10 rna, Mob3b rna, Mt4 rna, Bdkrb1 rna, Hmox1 rna, 6030452D12Rik rna, Ubr3 rna, Ikbke rna, Ctnna1 rna, Dcaf7 rna, Kndc1 rna, Camk1g rna, Dcaf5 rna, Hira rna, Ranbp2 rna, Kpnb1 rna, Mink1 rna, BC025446 rna, 1700019G17Rik rna, Ddx17 rna, Taar9 rna, Pgf rna, Mapk8ip2 rna, Rps2 rna, Slc25a4 rna, Chid1 rna, Slc25a1 rna, Pycrl rna, Tmprss3 rna, Gm6460 rna, Draxin rna, Tnxb rna, Fus rna, Rangap1 rna, Stk17b rna, Gtpbp6 rna, Fgfr4 rna, Miox rna, 2310061C15Rik rna, Tnrc6c rna, Nlrc5 rna, Epn1 rna, Dlst rna, Neu1 rna, Asb13 rna, Rere rna, Luc7l2 rna, Srsf1 rna, Ccnc rna, Ebf4 rna, Chd4 rna, Mknk2 rna, Hadh rna, Scarf2 rna, 2310036O22Rik rna, Acsf2 rna, Cxcr4 rna, Ddi2 rna, Mtch2 rna, Zfp692 rna, Ifngr2 rna, March6 rna, Rundc3a rna, Snhg3 rna, Kpna2 rna, Sox15 rna, BC005537 rna, Hdac10 rna, Pcsk7 rna, Npm3 rna, Pfkl rna, Gabarap rna, Serpina10 rna, Ddx51 rna, Sdk2 rna, Csnk1g2 rna, Pi4ka rna, Rnf115 rna, Sumo3 rna, Gnpat rna, Masp2 rna, Tbrg4 rna, Vamp2 rna, Sdf2l1 rna, Alg9 rna, Cth rna, Parvg rna, Tssk5 rna, Sh3rf1 rna, Zranb2 rna, Sec24c rna, Recql5 rna, Psmd6 rna, Parl rna, Rsl24d1 rna, Rnf5 rna, Mdn1 rna, Rab4b rna, Rexo1 rna, Thumpd3 rna, Atp13a2 rna, Pou2af1 rna, Timm23 rna, Chd3 rna, Tmbim6 rna, Ifrd2 rna, Srsf5 rna, Gnas rna, Smg5 rna, Hnrnpab rna, Mal rna, Pex19 rna, Srpr rna, Rnf4 rna, Olfr1163 rna, Traf2 rna, Bap1 rna, Aspa rna, Shisa5 rna, Acaca rna, Ddx50 rna, Olfr684 rna, Rbx1 rna, Coq6 rna, Dtnb rna, Eif4g1 rna, Morc2a rna, Opn5 rna, Anapc2 rna, Lrrc33 rna, Rabggtb rna, Pdia6 rna, Tcf3 rna, Glt8d1 rna, Wdr61 rna, Inhbb rna, Adnp2 rna, Ilf3 rna, Ubp1 rna, Ranbp3 rna, R3hdm1 rna, Mcm7 rna, Xrn2 rna, Hiat1 rna, Mcm4 rna, Pa2g4 rna, P2rx4 rna, Dand5 rna, Slc29a1 rna, Elovl1 rna, Ccna2 rna, Rbm38 rna, Dtymk rna, Appbp2 rna, ORF61 rna, Mef2d rna, Mkrn1 rna, Tkt rna, Ddx49 rna, Dgkz rna, Amy1 rna, Nat10 rna, Ankzf1 rna, Cabin1 rna, Ptp4a2 rna, Lactb2 rna, Pml rna, Imp3 rna, Polr2d rna, Bst2 rna, Emd rna, 2010204K13Rik rna, D4Wsu53e rna, Lrrc71 rna, Rcl1 rna, Arhgap23 rna, Ahcy rna, Bhlhe40 rna, Cyb5r1 rna, Bag3 rna, Ivns1abp rna, Lphn1 rna, Ak2 rna, Spcs3 rna, Tug1 rna, Nedd8 rna, B4galt1 rna, Pitpnm2 rna, 2410001C21Rik rna, Actc1 rna, Rasal1 rna, Rnf123 rna, TDPOZ1 rna, 1300001I01Rik rna, Xrcc6bp1 rna, Rer1 rna, Cyb5b rna, Pcnp rna, Stmn1 rna, Nup62 rna, Gna11 rna, Ncapd2 rna, Dpp7 rna, Vipas39 rna, Arfgap1 rna, Cd72 rna, Mll2 rna, Klhdc2 rna, Mll3 rna, Rmnd1 rna, 2810008D09Rik rna, Wdr77 rna, Slc35c2 rna, Tlk2 rna, Pdcd6 rna, Irf3 rna, Rgl2 rna, Rrnad1 rna, Clk1 rna, BC005624 rna, Zcchc17 rna, Fermt3 rna, Dync1li1 rna, Ing4 rna, Ace rna, Mettl22 rna, Tef rna, Dnaja3 rna, Pafah1b3 rna, Pdcd11 rna, Atp2a1 rna, Sall1 rna, Ctsa rna, Atg4d rna, Rbm6 rna, Slc25a12 rna, Psmb7 rna, Dctn2 rna, Ino80 rna, Chtop rna, Fbxl3 rna, Bmi1 rna, Csnk1d rna, Arl1 rna, Clcn4-2 rna, Tuba3a rna, Oxct1 rna, Trim25 rna, Tbc1d23 rna, Pnp rna, Mbtd1 rna, Trim11 rna, Akt3 rna, Kif1c rna, Prpsap1 rna, Smap2 rna, Larp1 rna, Olfr456 rna, Supt4h1 rna, Spata2 rna, Uhrf1bp1l rna, Sae1 rna). rna immunoprecipitation, B cell, spleen, PMID 23553835